MNXR199104: 8-hydroxyadenine:NAD+ oxidoreductase

Reaction: NADH + H(+) + 2,8-dioxoadenine = 8-oxoadenine + NAD(+) + H2O
Mass and charge balanced.
Compounds:
- NADH (MNXM10; chebi:57945), C21H27N7O14P2, charge -2, SMILES NC(=O)C1=CN([C@@H]2O[C@H](COP(=O)([O-])OP(=O)([O-])OC[C@H]3O[C@@H](N4C=NC5=C4N=CN=C5N)[C@H](O)[C@@H]3O)[C@@H](O)[C@H]2O)C=CC1
- H(+) (MNXM1; mnx:PROTON), H, charge 1, SMILES [H+]
- 2,8-dioxoadenine (MNXM34631; chebi:179632), C5H5N5O2, charge 0, SMILES NC1=C2NC(=O)NC2=NC(=O)N1
- 8-oxoadenine (MNXM39365; chebi:134104), C5H5N5O, charge 0, SMILES NC1=C2NC(=O)NC2=NC=N1
- NAD(+) (MNXM8; chebi:57540), C21H26N7O14P2, charge -1, SMILES NC(=O)C1=CC=C[N+]([C@@H]2O[C@H](COP(=O)([O-])OP(=O)([O-])OC[C@H]3O[C@@H](N4C=NC5=C4N=CN=C5N)[C@H](O)[C@@H]3O)[C@@H](O)[C@H]2O)=C1
- H2O (WATER; mnx:WATER), H2O, charge 0, SMILES [H]O[H]
EC numbers: 1.17.1.4 (xanthine dehydrogenase)

The same reaction in each source database:
- KEGG R12988 (8-hydroxyadenine:NAD+ oxidoreductase): 8-Hydroxyadenine + NAD+ + H2O <=> 2,8-Dihydroxyadenine + NADH + H+
